Ligand: Cadm2
Organism: Mus musculus
Protein name: Cell adhesion molecule 2

Receptors in cell-cell communication lists:
1. Cadm1 (Cell adhesion molecule 1): listed by ConnectomeDB2025; inferred from the human pair; PMID 30131958
2. Cadm2 (Cell adhesion molecule 2): listed by ConnectomeDB2025; inferred from the human pair; PMID 30131958
3. Cadm3 (Cell adhesion molecule 3): listed by ConnectomeDB2025; inferred from the human pair; PMID 30131958
4. Cadm4 (Cell adhesion molecule 4): listed by ConnectomeDB2025; inferred from the human pair; PMID 30131958
5. Itgb4 (Integrin beta-4): listed by NicheNet v1; predicted